Bromfenac
KEGG drug group DG01128

Class:
Anti-inflammatory
DG01504  Nonsteroidal anti-inflammatory drug (NSAID)
DG01906  Anti-inflammatory drug, acetic acid derivatives
DG01898  Anti-inflammatory drug, phenylacetic acid derivative

Members:
D07541  Bromfenac (INN)
D03163  Bromfenac sodium (USAN); Bromfenac sodium hydrate (JP19)  <JP/US>

Comment:
ATC code: S01BC11
